MNXR196730: reaction in the MetaNetX namespace

Reaction: glycyrrhetinate (MNXM1365666) = 11-deoxoglycyrrhetinate (MNXM1372156)
Not balanced or not checked.
Compounds:
- glycyrrhetinate (MNXM1365666; chebi:17573), C30H45O4, charge -1, SMILES CC1(C)[C@@H](O)CC[C@]2(C)[C@H]3C(=O)C=C4[C@@H]5C[C@@](C)(C(=O)[O-])CC[C@]5(C)CC[C@@]4(C)[C@]3(C)CC[C@@H]12
- 11-deoxoglycyrrhetinate (MNXM1372156; seedM:cpd32777), C30H47O3, charge -1, SMILES CC1(C)C2CC[C@]3(C)C(CC=C4[C@H]5C[C@@](C)(C(=O)[O-])CC[C@]5(C)CC[C@]43C)[C@@]2(C)CC[C@@H]1O

The same reaction in each source database:
- ModelSEED rxn41016: 11-deoxoglycyrrhetinate = 3-beta-hydroxyglycyrrhetinate
